# necrotic
KEGG ortholog K20698
Symbol: NEC

[Pathways]
  Toll and Imd signaling pathway (map04624)

[Genes in model organisms]
  Drosophila melanogaster (fruit fly): nec
